MNXR174491: vertebrate collagenase

Reaction: Collagens = 2 Peptides
Not balanced or not checked.
Compounds:
- Collagens (MNXM499671; seedM:cpd26748), C4H4N2O3*4, charge 0, SMILES [*]N[C@@H]([*])C(=O)N[C@@H]([*])C(=O)O[*]
- Peptides (MNXM588971; seedM:cpd27839), *, charge 0, SMILES [*]
EC numbers: 3.4.24.7 (interstitial collagenase)

The same reaction in each source database:
- ModelSEED rxn18155 (vertebrate collagenase; 3.4.24.7-RXN.c; interstitial collagenase; matrix metalloproteinase 1): Collagens = 2 Peptides
